EC 2.5.1.3: thiamine phosphate synthase

Reaction catalysed:
- 2-[(2R,5Z)-2-carboxy-4-methylthiazol-5(2H)-ylidene]ethyl phosphate + 4-amino-2-methyl-5-(diphosphooxymethyl)pyrimidine + 2 H(+) = thiamine phosphate + CO2 + diphosphate
- 2-(2-carboxy-4-methylthiazol-5-yl)ethyl phosphate + 4-amino-2-methyl-5-(diphosphooxymethyl)pyrimidine + 2 H(+) = thiamine phosphate + CO2 + diphosphate
- 4-methyl-5-(2-phosphooxyethyl)-thiazole + 4-amino-2-methyl-5-(diphosphooxymethyl)pyrimidine + H(+) = thiamine phosphate + diphosphate
Other names: thiamine-phosphate diphosphorylase; thiamine-phosphate pyrophosphorylase; thiamine-phosphate synthase; TMP diphosphorylase; TMP pyrophosphorylase
Comments:
- The enzyme catalyzes the penultimate reaction in thiamine de novo biosynthesis, condensing the pyrimidine and thiazole components.
- The enzyme is thought to accept the product of EC 2.8.1.10 as its substrate.
- However, it has been shown that in some bacteria, such as Bacillus subtilis, an additional enzyme, EC 5.3.99.10 converts that compound into its tautomer 2-(2-carboxy-4-methylthiazol-5-yl)ethyl phosphate, and that it is the latter that serves as the substrate for the synthase.
- In addition to this activity, the enzyme participates in a salvage pathway, acting on 4-methyl-5-(2-phosphono-oxyethyl)thiazole, which is produced from thiamine degradation products.
- In yeast this activity is found in a bifunctional enzyme and in the plant Arabidopsis thaliana the activity is part of a trifunctional enzyme.
Class: Transferases (EC 2.-.-.-) > Transferring alkyl or aryl groups, other than methyl groups (EC 2.5.-.-) > Transferring alkyl or aryl groups, other than methyl groups (EC 2.5.1.-)
Rhea reactions: 4-methyl-5-(2-phosphooxyethyl)-thiazole + 4-amino-2-methyl-5-(diphosphooxymethyl)pyrimidine + H(+) = thiamine phosphate + diphosphate (RHEA:22328); 2-[(2R,5Z)-2-carboxy-4-methylthiazol-5(2H)-ylidene]ethyl phosphate + 4-amino-2-methyl-5-(diphosphooxymethyl)pyrimidine + 2 H(+) = thiamine phosphate + CO2 + diphosphate (RHEA:47844); 2-(2-carboxy-4-methylthiazol-5-yl)ethyl phosphate + 4-amino-2-methyl-5-(diphosphooxymethyl)pyrimidine + 2 H(+) = thiamine phosphate + CO2 + diphosphate (RHEA:47848)
Cofactors recorded on its proteins: Mg(2+) (341), [4Fe-4S] cluster (1)
Pathways recorded on its proteins:
- Cofactor biosynthesis; thiamine diphosphate biosynthesis; thiamine phosphate from 4-amino-2-methyl-5-diphosphomethylpyrimidine and 4-methyl-5-(2-phosphoethyl)-thiazole (346)
- Cofactor biosynthesis; thiamine diphosphate biosynthesis; 4-amino-2-methyl-5-diphosphomethylpyrimidine from 5-amino-1-(5-phospho-D-ribosyl)imidazole (8)
- Cofactor biosynthesis; thiamine diphosphate biosynthesis; 4-methyl-5-(2-phosphoethyl)-thiazole from 5-(2-hydroxyethyl)-4-methylthiazole (3)

Swiss-Prot proteins (346 in 341 organisms):
- Acidithiobacillus ferrooxidans (strain ATCC 23270 / DSM 14882 / CIP 104768 / NCIMB 8455) (Ferrobacillus ferrooxidans (strain ATCC 23270)): thiE (B7JBI2)
- Acidithiobacillus ferrooxidans (strain ATCC 53993 / BNL-5-31) (Leptospirillum ferrooxidans (ATCC 53993)): thiE (B5ERP0)
- Acidothermus cellulolyticus (strain ATCC 43068 / DSM 8971 / 11B): thiE (A0LTK3)
- Actinobacillus pleuropneumoniae serotype 7 (strain AP76): thiE (B3GX82)
- Actinobacillus succinogenes (strain ATCC 55618 / DSM 22257 / CCUG 43843 / 130Z): thiE (A6VPG9)
- Agrobacterium fabrum (strain C58 / ATCC 33970) (Agrobacterium tumefaciens (strain C58)): thiE (Q8UAS8)
- Albidiferax ferrireducens (strain ATCC BAA-621 / DSM 15236 / T118) (Rhodoferax ferrireducens): thiE (Q21VL5)
- Alcanivorax borkumensis (strain ATCC 700651 / DSM 11573 / NCIMB 13689 / SK2): thiE (Q0VSP5)
- Alkaliphilus metalliredigens (strain QYMF): thiE (A6TMN5)
- Alkaliphilus oremlandii (strain OhILAs) (Clostridium oremlandii (strain OhILAs)): thiE (A8MK92)
- Anaeromyxobacter dehalogenans (strain 2CP-C): thiE (Q2IM25)
- Anoxybacillus flavithermus (strain DSM 21510 / WK1): thiE (B7GKQ8)
- Aquifex aeolicus (strain VF5): thiE1 (O66833), thiE2 (O67378)
- Arabidopsis thaliana (Mouse-ear cress): TH1 (Q5M731)
- Archaeoglobus fulgidus (strain ATCC 49558 / DSM 4304 / JCM 9628 / NBRC 100126 / VC-16): thiE (O28205)
- Aromatoleum aromaticum (strain DSM 19018 / LMG 30748 / EbN1) (Azoarcus sp. (strain EbN1)): thiE (Q5P6J5)
- Arthrobacter sp. (strain FB24): thiE (A0JYP1)
- Azoarcus olearius: thiE (A1KB60)
- Azorhizobium caulinodans (strain ATCC 43989 / DSM 5975 / JCM 20966 / LMG 6465 / NBRC 14845 / NCIMB 13405 / ORS 571): thiE (A8IGE6)
- Azotobacter vinelandii (strain DJ / ATCC BAA-1303): thiE (C1DMY6)
- Bacillus anthracis: thiE (Q81Z95)
- Bacillus anthracis (strain A0248): thiE (C3PBW1)
- Bacillus anthracis (strain CDC 684 / NRRL 3495): thiE (C3L627)
- Bacillus cereus (strain 03BB102): thiE (C1EVE6)
- Bacillus cereus (strain AH187): thiE (B7HT70)
- Bacillus cereus (strain AH820): thiE (B7JN72)
- Bacillus cereus (strain ATCC 10987 / NRS 248): thiE (P61410)
- Bacillus cereus (strain ATCC 14579 / DSM 31 / CCUG 7414 / JCM 2152 / NBRC 15305 / NCIMB 9373 / NCTC 2599 / NRRL B-3711): thiE (Q81IG8)
- Bacillus cereus (strain B4264): thiE (B7H7H5)
- Bacillus cereus (strain Q1): thiE (B9J2L5)
- Bacillus cereus (strain ZK / E33L): thiE (Q63GK3)
- Bacillus cytotoxicus (strain DSM 22905 / CIP 110041 / 391-98 / NVH 391-98): thiE (A7GKR4)
- Bacillus licheniformis (strain ATCC 14580 / DSM 13 / JCM 2505 / CCUG 7422 / NBRC 12200 / NCIMB 9375 / NCTC 10341 / NRRL NRS-1264 / Gibson 46): thiE (Q65DK0)
- Bacillus mycoides (strain KBAB4) (Bacillus weihenstephanensis): thiE (A9VRN4)
- Bacillus pumilus (strain SAFR-032): thiE (A8FIR6)
- Bacillus subtilis (strain 168): thiE (P39594)
- Bacillus thuringiensis (strain Al Hakam): thiE (A0R981)
- Bacillus thuringiensis subsp. konkukian (strain 97-27): thiE (Q6HP17)
- Bacillus velezensis (strain DSM 23117 / BGSC 10A6 / LMG 26770 / FZB42) (Bacillus amyloliquefaciens subsp. plantarum): thiE (A7ZA58)
- Bacteroides fragilis (strain ATCC 25285 / DSM 2151 / CCUG 4856 / JCM 11019 / LMG 10263 / NCTC 9343 / Onslow / VPI 2553 / EN-2): thiE (Q5LCA7)
- Bacteroides fragilis (strain YCH46): thiE (Q64TA1)
- Bacteroides thetaiotaomicron (strain ATCC 29148 / DSM 2079 / JCM 5827 / CCUG 10774 / NCTC 10582 / VPI-5482 / E50): thiE (Q8AA13)
- Bifidobacterium longum (strain NCC 2705): thiE/thiC (Q8G7X1)
- Bordetella avium (strain 197N): thiE (Q2KUS6)
- Bordetella bronchiseptica (strain ATCC BAA-588 / NCTC 13252 / RB50) (Alcaligenes bronchisepticus): thiE (Q7WF72)
- Bordetella parapertussis (strain 12822 / ATCC BAA-587 / NCTC 13253): thiE (Q7W3U2)
- Bordetella pertussis (strain Tohama I / ATCC BAA-589 / NCTC 13251): thiE (Q7W049)
- Brassica napus (Rape): BTH1 (O48881)
- Caldanaerobacter subterraneus subsp. tengcongensis (strain DSM 15242 / JCM 11007 / NBRC 100824 / MB4) (Thermoanaerobacter tengcongensis): thiE (Q8R806)
- Caldicellulosiruptor bescii (strain ATCC BAA-1888 / DSM 6725 / KCTC 15123 / Z-1320) (Anaerocellum thermophilum): thiE (B9MN52)
- Caldicellulosiruptor saccharolyticus (strain ATCC 43494 / DSM 8903 / Tp8T 6331): thiE (A4XG66)
- Caldivirga maquilingensis (strain ATCC 700844 / DSM 13496 / JCM 10307 / IC-167): thiE (A8M9N4)
- Campylobacter jejuni (strain RM1221): thiE (Q5HU23)
- Campylobacter jejuni subsp. jejuni serotype O:2 (strain ATCC 700819 / NCTC 11168): thiE (Q9PNL3)
- Campylobacter jejuni subsp. jejuni serotype O:23/36 (strain 81-176): thiE (A1W068)
- Campylobacter jejuni subsp. jejuni serotype O:6 (strain 81116 / NCTC 11828): thiE (A8FMD4)
- Caulobacter sp. (strain K31): thiE (B0SUK3)
- Chlamydia abortus (strain DSM 27085 / S26/3) (Chlamydophila abortus): thiE (Q5L6R5)
- Chlamydia caviae (strain ATCC VR-813 / DSM 19441 / 03DC25 / GPIC) (Chlamydophila caviae): thiE (Q824E9)
- Chlorobaculum parvum (strain DSM 263 / NCIMB 8327) (Chlorobium vibrioforme subsp. thiosulfatophilum): thiE (B3QNM2)
- Chlorobaculum tepidum (strain ATCC 49652 / DSM 12025 / NBRC 103806 / TLS) (Chlorobium tepidum): thiE (Q8KD79)
- Chlorobium limicola (strain DSM 245 / NBRC 103803 / 6330): thiE (B3ED41)
- Chlorobium luteolum (strain DSM 273 / BCRC 81028 / 2530) (Pelodictyon luteolum): thiE (Q3B4B1)
- Chlorobium phaeobacteroides (strain DSM 266 / SMG 266 / 2430): thiE (A1BGM7)
- Chlorobium phaeovibrioides (strain DSM 265 / 1930) (Prosthecochloris vibrioformis (strain DSM 265)): thiE (A4SEP8)
- Chloroflexus aurantiacus (strain ATCC 29366 / DSM 635 / J-10-fl): thiE (A9WDL8)
- Chromobacterium violaceum (strain ATCC 12472 / DSM 30191 / JCM 1249 / CCUG 213 / NBRC 12614 / NCIMB 9131 / NCTC 9757 / MK): thiE (Q7P1R3)
- Citrobacter koseri (strain ATCC BAA-895 / CDC 4225-83 / SGSC4696): thiE (A8AKT0)
- Clostridioides difficile (strain 630) (Peptoclostridium difficile): thiE (Q186F8)
- Clostridium acetobutylicum (strain ATCC 824 / DSM 792 / JCM 1419 / IAM 19013 / LMG 5710 / NBRC 13948 / NRRL B-527 / VKM B-1787 / 2291 / W): thiE (Q97LQ9)
- Clostridium beijerinckii (strain ATCC 51743 / NCIMB 8052) (Clostridium acetobutylicum): thiE (A6M1W6)
- Clostridium botulinum (strain 657 / Type Ba4): thiE (C3L061)
- Clostridium botulinum (strain ATCC 19397 / Type A): thiE (A7FPT0)
- Clostridium botulinum (strain Alaska E43 / Type E3): thiE (B2UY65)
- Clostridium botulinum (strain Eklund 17B / Type B): thiE (B2TQ13)
- Clostridium botulinum (strain Hall / ATCC 3502 / NCTC 13319 / Type A): thiE (A5HYZ3)
- Clostridium botulinum (strain Kyoto / Type A2): thiE (C1FSC1)
- Clostridium botulinum (strain Langeland / NCTC 10281 / Type F): thiE (A7GAL0)
- Clostridium botulinum (strain Loch Maree / Type A3): thiE (B1KV12)
- Clostridium botulinum (strain Okra / Type B1): thiE (B1IEG6)
- Clostridium novyi (strain NT): thiE (A0Q2A0)
- Clostridium perfringens (strain 13 / Type A): thiE (Q8XKQ8)
- Clostridium perfringens (strain ATCC 13124 / DSM 756 / JCM 1290 / NCIMB 6125 / NCTC 8237 / Type A): thiE (Q0TQV4)
- Clostridium perfringens (strain SM101 / Type A): thiE (Q0STA1)
- Clostridium tetani (strain Massachusetts / E88): thiE (Q893R0)
- Coprothermobacter proteolyticus (strain ATCC 35245 / DSM 5265 / OCM 4 / BT): thiE (B5Y6I1)
- Corynebacterium efficiens (strain DSM 44549 / YS-314 / AJ 12310 / JCM 11189 / NBRC 100395): thiED (Q8FTH8), thiE (Q8FP55)
- Corynebacterium glutamicum (strain ATCC 13032 / DSM 20300 / JCM 1318 / BCRC 11384 / CCUG 27702 / LMG 3730 / NBRC 12168 / NCIMB 10025 / NRRL B-2784 / 534): theD (Q8NQH1)
- Corynebacterium jeikeium (strain K411): thiE (Q4JVZ1)
- Cronobacter sakazakii (strain ATCC BAA-894) (Enterobacter sakazakii): thiE (A7MJ80)
- Dechloromonas aromatica (strain RCB): thiE (Q478V2)
- Deinococcus geothermalis (strain DSM 11300 / CIP 105573 / AG-3a): thiE (Q1IX16)
- Deinococcus radiodurans (strain ATCC 13939 / DSM 20539 / JCM 16871 / CCUG 27074 / LMG 4051 / NBRC 15346 / NCIMB 9279 / VKM B-1422 / R1): thiE (Q9RYX9)
- Desulfitobacterium hafniense (strain DSM 10664 / DCB-2): thiE (B8FUD4)
- Desulfitobacterium hafniense (strain Y51): thiE (Q24XQ0)
- Dictyoglomus thermophilum (strain ATCC 35947 / DSM 3960 / H-6-12): thiE (B5YA97)
- Dictyoglomus turgidum (strain DSM 6724 / Z-1310): thiE (B8E358)
- Ectopseudomonas mendocina (strain ymp) (Pseudomonas mendocina): thiE (A4XYV5)
- Enterobacter sp. (strain 638): thiE (A4W5B6)
- Enterococcus faecalis (strain ATCC 700802 / V583): thiE (Q830K5)
- Erythrobacter litoralis (strain HTCC2594): thiE (Q2NB00)
- Escherichia coli (strain ATCC 8739 / DSM 1576 / NBRC 3972 / NCIMB 8545 / WDCM 00012 / Crooks): thiE (B1IUQ4)
- Escherichia coli (strain K12): thiE (P30137)
- Escherichia coli (strain SE11): thiE (B6I5K4)
- Escherichia coli (strain UTI89 / UPEC): thiE (Q1R5V9)
- Escherichia coli O139:H28 (strain E24377A / ETEC): thiE (A7ZUK8)
- Escherichia coli O157:H7: thiE (Q8X6Y0)
- Escherichia coli O157:H7 (strain EC4115 / EHEC): thiE (B5Z089)
- Escherichia coli O1:K1 / APEC: thiE (A1AIG4)
- Escherichia coli O6:H1 (strain CFT073 / ATCC 700928 / UPEC): thiE (Q8FB78)
- Escherichia coli O6:K15:H31 (strain 536 / UPEC): thiE (Q0TA72)
- Escherichia coli O9:H4 (strain HS): thiE (A8A793)
- Flavobacterium johnsoniae (strain ATCC 17061 / DSM 2064 / JCM 8514 / BCRC 14874 / CCUG 350202 / NBRC 14942 / NCIMB 11054 / UW101) (Cytophaga johnsonae): thiE (A5FJJ1)
- Flavobacterium psychrophilum (strain ATCC 49511 / DSM 21280 / CIP 103535 / JIP02/86): thiE (A6GWR9)
- Fusobacterium nucleatum subsp. nucleatum (strain ATCC 25586 / DSM 15643 / BCRC 10681 / CIP 101130 / JCM 8532 / KCTC 2640 / LMG 13131 / VPI 4355): thiE (Q8RI59)
- Geobacillus kaustophilus (strain HTA426): thiE (Q5KZU0)
- Geobacillus thermodenitrificans (strain NG80-2): thiE (A4IN28)
- Geobacter sulfurreducens (strain ATCC 51573 / DSM 12127 / PCA): thiDE (P61422), thiE (P61411)
- Gloeobacter violaceus (strain ATCC 29082 / PCC 7421): thiE (Q7NNK8)
- Haemophilus influenzae (strain 86-028NP): thiE (Q4QNC6)
- Haemophilus influenzae (strain ATCC 51907 / DSM 11121 / KW20 / Rd): thiE (P71350)
- Haemophilus influenzae (strain PittEE): thiE (A5UA71)
- Haemophilus influenzae (strain PittGG): thiE (A5UGT0)
- Halalkalibacterium halodurans (strain ATCC BAA-125 / DSM 18197 / FERM 7344 / JCM 9153 / C-125) (Bacillus halodurans): thiE (Q9KCY8)
- Haloarcula marismortui (strain ATCC 43049 / DSM 3752 / JCM 8966 / VKM B-1809) (Halobacterium marismortui): thiE (Q5V0G6)
- Haloquadratum walsbyi (strain DSM 16790 / HBSQ001): thiE (Q18GX9)
- Halorhodospira halophila (strain DSM 244 / SL1) (Ectothiorhodospira halophila (strain DSM 244 / SL1)): thiE (A1WYL4)
- Helicobacter pylori (strain ATCC 700392 / 26695) (Campylobacter pylori): thiE (O25514)
- Helicobacter pylori (strain HPAG1): thiE (Q1CT27)
- Helicobacter pylori (strain J99 / ATCC 700824) (Campylobacter pylori J99): thiE (Q9ZL01)
- Helicobacter pylori (strain Shi470): thiE (B2USY5)
- Herpetosiphon aurantiacus (strain ATCC 23779 / DSM 785 / 114-95): thiE (A9AZD9)
- Histophilus somni (strain 129Pt) (Haemophilus somnus): thiE (Q0I131)
- Hydrogenobaculum sp. (strain Y04AAS1): thiE (B4U6B2)
- Hyphomonas neptunium (strain ATCC 15444): thiE (Q0BXD3)
- Janthinobacterium sp. (strain Marseille) (Minibacterium massiliensis): thiE (A6SUR1)
- Kineococcus radiotolerans (strain ATCC BAA-149 / DSM 14245 / SRS30216): thiE (A6W6A2)
- Klebsiella pneumoniae subsp. pneumoniae (strain ATCC 700721 / MGH 78578): thiE (A6TGQ0)
- Koribacter versatilis (strain Ellin345): thiE (Q1ILG3)
- Lacticaseibacillus casei (strain BL23) (Lactobacillus casei): thiE (B3W783)
- Lacticaseibacillus paracasei (strain ATCC 334 / BCRC 17002 / CCUG 31169 / CIP 107868 / KCTC 3260 / NRRL B-441) (Lactobacillus paracasei): thiE (Q03CB2)
- Lactiplantibacillus plantarum (strain ATCC BAA-793 / NCIMB 8826 / WCFS1) (Lactobacillus plantarum): thiE (Q890C0)
- Lactococcus lactis subsp. cremoris (strain MG1363): thiE (A2RKJ7)
- Lactococcus lactis subsp. cremoris (strain SK11): thiE (Q02YS6)
- Lactococcus lactis subsp. lactis (strain IL1403) (Streptococcus lactis): thiE (Q9CG48)
- Laribacter hongkongensis (strain HLHK9): thiE (C1DCM3)
- Latilactobacillus sakei subsp. sakei (strain 23K) (Lactobacillus sakei subsp. sakei): thiE (Q38ZM1)
- Lawsonia intracellularis (strain PHE/MN1-00): thiE (Q1MRJ6)
- Leptospira biflexa serovar Patoc (strain Patoc 1 / ATCC 23582 / Paris): thiE (B0SMR9)
- Leptospira biflexa serovar Patoc (strain Patoc 1 / Ames): thiE (B0SE83)
- Leuconostoc citreum (strain KM20): thiE (B1MX63)
- Levilactobacillus brevis (strain ATCC 367 / BCRC 12310 / CIP 105137 / JCM 1170 / LMG 11437 / NCIMB 947 / NCTC 947) (Lactobacillus brevis): thiE (Q03NS1)
- Limosilactobacillus fermentum (strain NBRC 3956 / LMG 18251) (Lactobacillus fermentum): thiE (B2GBV5)
- Limosilactobacillus reuteri (strain DSM 20016) (Lactobacillus reuteri): thiE (A5VKA1)
- Limosilactobacillus reuteri subsp. reuteri (strain JCM 1112) (Lactobacillus reuteri): thiE (B2G7Q4)
- Listeria innocua serovar 6a (strain ATCC BAA-680 / CLIP 11262): thiE (Q92EW5)
- Listeria monocytogenes serotype 4a (strain HCC23): thiE (B8DET0)
- Listeria monocytogenes serotype 4b (strain CLIP80459): thiE (C1KZ34)
- Listeria monocytogenes serotype 4b (strain F2365): thiE (Q723Y9)
- Listeria monocytogenes serovar 1/2a (strain ATCC BAA-679 / EGD-e): thiE (Q8YA44)
- Listeria welshimeri serovar 6b (strain ATCC 35897 / DSM 20650 / CCUG 15529 / CIP 8149 / NCTC 11857 / SLCC 5334 / V8): thiE (A0AFC5)
- Lysinibacillus sphaericus (strain C3-41): thiE (B1HX34)
- Mannheimia succiniciproducens (strain KCTC 0769BP / MBEL55E): thiE (Q65US7)
- Marinobacter nauticus (strain ATCC 700491 / DSM 11845 / VT8) (Marinobacter aquaeolei): thiE (A1TYG6)
- Methanobrevibacter smithii (strain ATCC 35061 / DSM 861 / OCM 144 / PS): thiE (A5ULP4)
- Methanocaldococcus jannaschii (strain ATCC 43067 / DSM 2661 / JAL-1 / JCM 10045 / NBRC 100440) (Methanococcus jannaschii): thiDN (Q57688)
- Methanocella arvoryzae (strain DSM 22066 / NBRC 105507 / MRE50): thiE (Q0W1L8)
- Methanococcus maripaludis (strain C5 / ATCC BAA-1333): thiE (A4FX32)
- Methanococcus maripaludis (strain C6 / ATCC BAA-1332): thiE (A9AAG9)
- Methanococcus maripaludis (strain C7 / ATCC BAA-1331): thiE (A6VG83)
- Methanococcus maripaludis (strain DSM 14266 / JCM 13030 / NBRC 101832 / S2 / LL): thiE (P61413)
- Methanococcus vannielii (strain ATCC 35089 / DSM 1224 / JCM 13029 / OCM 148 / SB): thiE (A6UPE6)
- Methanoculleus marisnigri (strain ATCC 35101 / DSM 1498 / JR1): thiE (A3CS45)
- Methanoregula boonei (strain DSM 21154 / JCM 14090 / 6A8): thiE (A7IA09)
- Methanosarcina acetivorans (strain ATCC 35395 / DSM 2834 / JCM 12185 / C2A): thiE (Q8TMD6)
- Methanosarcina barkeri (strain Fusaro / DSM 804): thiE (Q466J5)
- Methanosarcina mazei (strain ATCC BAA-159 / DSM 3647 / Goe1 / Go1 / JCM 11833 / OCM 88) (Methanosarcina frisia): thiE (Q8PS49)
- Methanospirillum hungatei JF-1 (strain ATCC 27890 / DSM 864 / NBRC 100397 / JF-1): thiE (Q2FM63)
- Methanothermobacter thermautotrophicus (strain ATCC 29096 / DSM 1053 / JCM 10044 / NBRC 100330 / Delta H) (Methanobacterium thermoautotrophicum): thiN (O26949)
- Methylobacillus flagellatus (strain ATCC 51484 / DSM 6875 / VKM B-1610 / KT): thiE (Q1GXW1)
- Methylococcus capsulatus (strain ATCC 33009 / NCIMB 11132 / Bath): thiE (Q602R3)
- Moorella thermoacetica (strain ATCC 39073 / JCM 9320): thiE (Q2RGI8)
- Mycobacterium avium (strain 104): thiE (A0QLT6)
- Mycobacterium bovis (strain ATCC BAA-935 / AF2122/97): thiE (P66917)
- Mycobacterium bovis (strain BCG / Pasteur 1173P2): thiE (A1KFN6)
- Mycobacterium leprae (strain Br4923): thiE (B8ZU95)
- Mycobacterium leprae (strain TN): thiE (Q9ZBL5)
- Mycobacterium marinum (strain ATCC BAA-535 / M): thiE (B2HPZ9)
- Mycobacterium sp. (strain JLS): thiE (A3PTW9)
- Mycobacterium sp. (strain KMS): thiE (A1UAB4)
- Mycobacterium sp. (strain MCS): thiE (Q1BEL9)
- Mycobacterium tuberculosis (strain ATCC 25177 / H37Ra): thiE (A5TZE0)
- Mycobacterium tuberculosis (strain ATCC 25618 / H37Rv): thiE (P9WG75)
- Mycobacterium tuberculosis (strain CDC 1551 / Oshkosh): thiE (P9WG74)
- Mycobacterium ulcerans (strain Agy99): thiE (A0PRY2)
- Mycolicibacterium gilvum (strain PYR-GCK) (Mycobacterium gilvum (strain PYR-GCK)): thiE (A4T2R5)
- Mycolicibacterium paratuberculosis (strain ATCC BAA-968 / K-10) (Mycobacterium paratuberculosis): thiE (P61412)
- Mycolicibacterium smegmatis (strain ATCC 700084 / mc(2)155) (Mycobacterium smegmatis): thiE (A0QQK7)
- Mycolicibacterium vanbaalenii (strain DSM 7251 / JCM 13017 / BCRC 16820 / KCTC 9966 / NRRL B-24157 / PYR-1) (Mycobacterium vanbaalenii): thiE (A1T2Z5)
- Myxococcus xanthus (strain DK1622): thiE (Q1D282)
- Natronomonas pharaonis (strain ATCC 35678 / DSM 2160 / CIP 103997 / JCM 8858 / NBRC 14720 / NCIMB 2260 / Gabara) (Halobacterium pharaonis): thiE (Q3IP34)
- Neisseria gonorrhoeae (strain ATCC 700825 / FA 1090): thiE (Q5F5C2)
- Neisseria meningitidis serogroup A / serotype 4A (strain DSM 15465 / Z2491): thiE (Q9JWI2)
- Neisseria meningitidis serogroup B (strain ATCC BAA-335 / MC58): thiE (Q9JXF7)
- Nitrosococcus oceani (strain ATCC 19707 / BCRC 17464 / JCM 30415 / NCIMB 11848 / C-107): thiE (Q3JDH3)
- Nitrosomonas europaea (strain ATCC 19718 / CIP 103999 / KCTC 2705 / NBRC 14298): thiE (Q82UQ7)
- Nitrosomonas eutropha (strain DSM 101675 / C91 / Nm57): thiE (Q0AFV0)
- Nitrosospira multiformis (strain ATCC 25196 / NCIMB 11849 / C 71): thiE (Q2Y5Q6)
- Nocardia farcinica (strain IFM 10152): thiE (Q5YNP9)
- Nostoc punctiforme (strain ATCC 29133 / PCC 73102): thiE (B2J6F7)
- Nostoc sp. (strain PCC 7120 / SAG 25.82 / UTEX 2576): thiE (Q8YX72)
- Oceanobacillus iheyensis (strain DSM 14371 / CIP 107618 / JCM 11309 / KCTC 3954 / HTE831): thiE (Q8ESZ3)
- Oryza sativa subsp. japonica (Rice): Os12g0192500 (Q2QWK9)
- Parasynechococcus marenigrum (strain WH8102): thiE (Q7U5U1)
- Pasteurella multocida (strain Pm70): thiE (P57930)
- Pectobacterium atrosepticum (strain SCRI 1043 / ATCC BAA-672) (Erwinia carotovora subsp. atroseptica): thiE (Q6DAM1)
- Pediococcus pentosaceus (strain ATCC 25745 / CCUG 21536 / LMG 10740 / 183-1w): thiE (Q03GM4)
- Pelagibacter ubique (strain HTCC1062): thiE (Q4FN35)
- Pelotomaculum thermopropionicum (strain DSM 13744 / JCM 10971 / SI): thiE (A5D4K4)
- Persephonella marina (strain DSM 14350 / EX-H1): thiE (C0QR82)
- Phocaeicola vulgatus (strain ATCC 8482 / DSM 1447 / JCM 5826 / CCUG 4940 / NBRC 14291 / NCTC 11154) (Bacteroides vulgatus): thiE (A6L645)
- Photorhabdus laumondii subsp. laumondii (strain DSM 15139 / CIP 105565 / TT01) (Photorhabdus luminescens subsp. laumondii): thiE (Q7N964)
- Picrophilus torridus (strain ATCC 700027 / DSM 9790 / JCM 10055 / NBRC 100828 / KAW 2/3): thiE (Q6KZH9)
- Prochlorococcus marinus (strain AS9601): thiE (A2BSJ5)
- Prochlorococcus marinus (strain MIT 9303): thiE (A2CB21)
- Prochlorococcus marinus (strain MIT 9313): thiE (Q7V8I3)
- Prochlorococcus marinus (strain SARG / CCMP1375 / SS120): thiE (Q7VAV5)
- Prochlorococcus marinus subsp. pastoris (strain CCMP1986 / NIES-2087 / MED4): thiE (Q7V0I3)
- Proteus mirabilis (strain HI4320): thiE (B4EYU2)
- Pseudomonas aeruginosa (strain ATCC 15692 / DSM 22644 / CIP 104116 / JCM 14847 / LMG 12228 / 1C / PRS 101 / PAO1): thiE (Q9HX40)
- Pseudomonas aeruginosa (strain LESB58): thiE (B7V9E0)
- Pseudomonas aeruginosa (strain UCBPP-PA14): thiE (Q02SE4)
- Pseudomonas entomophila (strain DSM 28517 / CCUG 61470 / CECT 7985 / L48): thiE (Q1I4H6)
- Pseudomonas fluorescens (strain ATCC BAA-477 / NRRL B-23932 / Pf-5): thiE (Q4K5I7)
- Pseudomonas fluorescens (strain Pf0-1): thiE (Q3K6C1)
- Pseudomonas fluorescens (strain SBW25): thiE (C3K2K2)
- Pseudomonas paraeruginosa (strain DSM 24068 / PA7) (Pseudomonas aeruginosa (strain PA7)): thiE (A6V0D3)
- Pseudomonas putida (strain ATCC 47054 / DSM 6125 / CFBP 8728 / NCIMB 11950 / KT2440): thiE (Q88DP1)
- Pseudomonas putida (strain ATCC 700007 / DSM 6899 / JCM 31910 / BCRC 17059 / LMG 24140 / F1): thiE (A5W9G9)
- Pseudomonas putida (strain GB-1): thiE (B0KJV8)
- Pseudomonas putida (strain W619): thiE (B1J1Y7)
- Pseudomonas savastanoi pv. phaseolicola (strain 1448A / Race 6) (Pseudomonas syringae pv. phaseolicola (strain 1448A / Race 6)): thiE (Q48DP2)
- Pseudomonas syringae pv. syringae (strain B728a): thiE (Q4ZNA1)
- Pseudomonas syringae pv. tomato (strain ATCC BAA-871 / DC3000): thiE (Q87VY6)
- Psychrobacter sp. (strain PRwf-1): thiE (A5WDP0)
- Pyrococcus abyssi (strain GE5 / Orsay): thiE (Q9UZQ5)
- Pyrococcus furiosus (strain ATCC 43587 / DSM 3638 / JCM 8422 / Vc1): thiE (Q8U192)
- Pyrococcus horikoshii (strain ATCC 700860 / DSM 12428 / JCM 9974 / NBRC 100139 / OT-3): thiE (O58878)
- Rhizobium etli (strain ATCC 51251 / DSM 11541 / JCM 21823 / NBRC 15573 / CFN 42): thiE (O34294)
- Rhodopirellula baltica (strain DSM 10527 / NCIMB 13988 / SH1): thiE (Q7UQH1)
- Rhodospirillum centenum (strain ATCC 51521 / SW): thiE (B6INN5)
- Roseiflexus castenholzii (strain DSM 13941 / HLO8): thiE (A7NRF7)
- Roseiflexus sp. (strain RS-1): thiE (A5UUL3)
- Ruminiclostridium cellulolyticum (strain ATCC 35319 / DSM 5812 / JCM 6584 / H10) (Clostridium cellulolyticum): thiE (B8I3J4)
- Saccharomyces cerevisiae (strain ATCC 204508 / S288c) (Baker's yeast): THI6 (P41835)
- Saccharophagus degradans (strain 2-40 / ATCC 43961 / DSM 17024): thiE (Q21MI9)
- Saccharopolyspora erythraea (strain ATCC 11635 / DSM 40517 / JCM 4748 / NBRC 13426 / NCIMB 8594 / NRRL 2338): thiE (A4F727)
- Salinibacter ruber (strain DSM 13855 / M31): thiE (Q2S2A8)
- Salinispora arenicola (strain CNS-205): thiE (A8M4E6)
- Salinispora tropica (strain ATCC BAA-916 / DSM 44818 / JCM 13857 / NBRC 105044 / CNB-440): thiE (A4XBL2)
- Salmonella agona (strain SL483): thiE (B5F1H6)
- Salmonella arizonae (strain ATCC BAA-731 / CDC346-86 / RSK2980): thiE (A9MHD7)
- Salmonella choleraesuis (strain SC-B67): thiE (Q57H62)
- Salmonella dublin (strain CT_02021853): thiE (B5FQK8)
- Salmonella enteritidis PT4 (strain P125109): thiE (B5QYE8)
- Salmonella gallinarum (strain 287/91 / NCTC 13346): thiE (B5RFJ1)
- Salmonella heidelberg (strain SL476): thiE (B4TCT2)
- Salmonella newport (strain SL254): thiE (B4T0Z5)
- Salmonella paratyphi A (strain AKU_12601): thiE (B5BJR2)
- Salmonella paratyphi A (strain ATCC 9150 / SARB42): thiE (Q5PKA7)
- Salmonella paratyphi B (strain ATCC BAA-1250 / SPB7): thiE (A9N0K5)
- Salmonella schwarzengrund (strain CVM19633): thiE (B4TQK3)
- Salmonella typhi: thiE (Q8Z325)
- Salmonella typhimurium (strain LT2 / SGSC1412 / ATCC 700720): thiE (Q9L9I8)
- Schizosaccharomyces pombe (strain 972 / ATCC 24843) (Fission yeast): thi4 (P40386)
- Serratia proteamaculans (strain 568): thiE (A8G8F3)
- Shigella boydii serotype 18 (strain CDC 3083-94 / BS512): thiE (B2TWI0)
- Shigella boydii serotype 4 (strain Sb227): thiE (Q31U04)
- Shigella dysenteriae serotype 1 (strain Sd197): thiE (Q32AG6)
- Shigella flexneri: thiE (Q83PB9)
- Shigella flexneri serotype 5b (strain 8401): thiE (Q0SY07)
- Shigella sonnei (strain Ss046): thiE (Q3YUZ1)
- Shouchella clausii (strain KSM-K16) (Alkalihalobacillus clausii): thiE (Q5WH87)
- Solidesulfovibrio magneticus (strain ATCC 700980 / DSM 13731 / RS-1) (Desulfovibrio magneticus): thiE (C4XIJ2)
- Staphylococcus aureus (strain COL): thiE (Q5HEA8)
- Staphylococcus aureus (strain JH1): thiE (A6U3H7)
- Staphylococcus aureus (strain JH9): thiE (A5IUN7)
- Staphylococcus aureus (strain MRSA252): thiE (Q6GEY4)
- Staphylococcus aureus (strain MSSA476): thiE (Q6G7L9)
- Staphylococcus aureus (strain MW2): thiE (Q8NVH5)
- Staphylococcus aureus (strain Mu3 / ATCC 700698): thiE (A7X4S8)
- Staphylococcus aureus (strain Mu50 / ATCC 700699): thiE (P66918)
- Staphylococcus aureus (strain N315): thiE (P66919)
- Staphylococcus aureus (strain NCTC 8325 / PS 47): thiE (Q2FWG3)
- Staphylococcus aureus (strain Newman): thiE (A6QIT5)
- Staphylococcus aureus (strain USA300): thiE (Q2FF35)
- Staphylococcus aureus (strain bovine RF122 / ET3-1): thiE (Q2YUL2)
- Staphylococcus carnosus (strain TM300): thiE (Q9RGS5)
- Staphylococcus epidermidis (strain ATCC 12228 / FDA PCI 1200): thiE (Q8CNK2)
- Staphylococcus epidermidis (strain ATCC 35984 / DSM 28319 / BCRC 17069 / CCUG 31568 / BM 3577 / RP62A): thiE (Q5HMD0)
- Staphylococcus haemolyticus (strain JCSC1435): thiE (Q4L7X3)
- Staphylococcus saprophyticus subsp. saprophyticus (strain ATCC 15305 / DSM 20229 / NCIMB 8711 / NCTC 7292 / S-41): thiE (Q49Z39)
- Streptococcus agalactiae serotype III (strain NEM316): thiE (Q8E5W9)
- Streptococcus agalactiae serotype Ia (strain ATCC 27591 / A909 / CDC SS700): thiE (Q3K1L6)
- Streptococcus agalactiae serotype V (strain ATCC BAA-611 / 2603 V/R): thiE (Q8E092)
- Streptococcus pneumoniae (strain ATCC BAA-255 / R6): thiE1 (Q8DQK4), thiE2 (P66921)
- Streptococcus pneumoniae serotype 4 (strain ATCC BAA-334 / TIGR4): thiE1 (Q97RS5), thiE2 (P66920)
- Streptococcus suis (strain 98HAH33): thiE (A4W0K4)
- Streptomyces avermitilis (strain ATCC 31267 / DSM 46492 / JCM 5070 / NBRC 14893 / NCIMB 12804 / NRRL 8165 / MA-4680): thiE (Q82AF9)
- Streptomyces coelicolor (strain ATCC BAA-471 / A3(2) / M145): thiE (Q9S2V2)
- Stutzerimonas stutzeri (strain A1501) (Pseudomonas stutzeri): thiE (A4VQX9)
- Symbiobacterium thermophilum (strain DSM 24528 / JCM 14929 / IAM 14863 / T): thiM/thiE (Q67T51)
- Synechococcus sp. (strain CC9311): thiE (Q0IC17)
- Synechococcus sp. (strain CC9605): thiE (Q3AL68)
- Synechococcus sp. (strain WH7803): thiE (A5GMH7)
- Synechocystis sp. (strain ATCC 27184 / PCC 6803 / Kazusa): thiE (P72965)
- Syntrophomonas wolfei subsp. wolfei (strain DSM 2245B / Goettingen): thiE (Q0AZ86)
- Thermobifida fusca (strain YX): thiE (Q47R33)
- Thermoplasma acidophilum (strain ATCC 25905 / DSM 1728 / JCM 9062 / NBRC 15155 / AMRC-C165): thiE (Q9HIQ4)
- Thermoplasma volcanium (strain ATCC 51530 / DSM 4299 / JCM 9571 / NBRC 15438 / GSS1): thiE (Q97BE8)
- Thermosynechococcus vestitus (strain NIES-2133 / IAM M-273 / BP-1): thiE (Q8DHK2)
- Thermotoga maritima (strain ATCC 43589 / DSM 3109 / JCM 10099 / NBRC 100826 / MSB8): thiDN (Q9WZP7)
- Thermus thermophilus (strain ATCC 27634 / DSM 579 / HB8): thiE (Q5SKG9)
- Thermus thermophilus (strain ATCC BAA-163 / DSM 7039 / HB27): thiE (Q72KL8)
- Thioalkalivibrio sulfidiphilus (strain HL-EbGR7): thiE (B8GLE3)
- Thiobacillus denitrificans (strain ATCC 25259 / T1): thiE (Q3SFU7)
- Vibrio campbellii (strain ATCC BAA-1116): thiE (A7N7S3)
- Vibrio parahaemolyticus serotype O3:K6 (strain RIMD 2210633): thiE (Q87JW8)
- Wolinella succinogenes (strain ATCC 29543 / DSM 1740 / CCUG 13145 / JCM 31913 / LMG 7466 / NCTC 11488 / FDC 602W) (Vibrio succinogenes): thiE (Q7M9N9)
- Xanthobacter versatilis: thiE (A7IGG9)
- Xanthomonas campestris pv. campestris (strain 8004): thiE (Q4UYA4)
- Xanthomonas campestris pv. campestris (strain ATCC 33913 / DSM 3586 / NCPPB 528 / LMG 568 / P 25): thiE (Q8P5R7)
- Xanthomonas citri pv. citri (strain 306): thiE (Q8PH45)
- Xylella fastidiosa (strain 9a5c): thiE (Q9PGC4)
- Xylella fastidiosa (strain Temecula1 / ATCC 700964): thiE (Q87AX6)
- Yersinia pestis: thiE (Q8ZAQ1)
- Yersinia pestis (strain Pestoides F): thiE (A4TS25)
- Yersinia pestis bv. Antiqua (strain Antiqua): thiE (Q1C1U8)
- Yersinia pestis bv. Antiqua (strain Nepal516): thiE (Q1CN71)
- Yersinia pseudotuberculosis serotype I (strain IP32953): thiE (Q66FP6)
- Yersinia pseudotuberculosis serotype O:1b (strain IP 31758): thiE (A7FNH7)
